Reaction: D-galactose + O2 = 2-Keto-D-galactose + H2O2
Not balanced or not checked.
Compounds:
- D-galactose (MNXM1108176; chebi:4139), C6H12O6, charge 0, SMILES OC[C@H]1OC(O)[C@H](O)[C@@H](O)[C@H]1O
- O2 (MNXM735438; chebi:15379), O2, charge 0, SMILES O=O
- 2-Keto-D-galactose (MNXM165956; sabiorkM:22999)
- H2O2 (MNXM732620; chebi:16240), H2O2, charge 0, SMILES [H]OO[H]

The same reaction in each source database:
- SABIO-RK: O2 + D-Galactose = H2O2 + 2-Keto-D-galactose

Names: pyranose oxidase
EC numbers: 1.1.3.10 (pyranose oxidase)
Source identifiers: SABIO-RK 8002
MetaNetX MNXR133615
